Pathway figure: Advanced Running Performance by Genetic Predisposition in Male Dummerstorf Marathon Mice (DUhTP) Reveals Higher Sterol Regulatory Element-Binding Protein (SREBP) Related mRNA Expression in the Liver and Higher Serum Levels of Progesterone
Paper: Advanced Running Performance by Genetic Predisposition in Male Dummerstorf Marathon Mice (DUhTP) Reveals Higher Sterol Regulatory Element-Binding Protein (SREBP) Related mRNA Expression in the Liver and Higher Serum Levels of Progesterone. Daniela Ohde, et al. PLoS One. 2016;11(1):e0146748. PMC4723140, F2
Automatic matches of the figure's words to Homo sapiens gene names (unchecked): ECHS1, ACACA, FASN, ACY1

Caption: Enzymatic reactions are marked by arrows. Enzyme encoding genes in boxes are colored red or blue, respectively, to indicate up- or down-regulation in DUhTP compared to control DUC. Different colors in a box for the same gene indicate various probe sets with differing expression. No up- or down-regulation with fold change >2 is found for this pathway.
